# ADGRV1
Organism: Homo sapiens
Protein name: Adhesion G protein-coupled receptor V1

Ligands in cell-cell communication lists:
IFNE (Interferon epsilon): listed by CellPhoneDB (via LIANA), CellTalkDB, LIANA consensus, NicheNet v2; PMID 32103204
XCL1 (Lymphotactin): listed by CellPhoneDB (via LIANA), CellTalkDB, LIANA consensus, NicheNet v2; PMID 32103204
GPHA2 (Glycoprotein hormone alpha-2): listed by CellPhoneDB (via LIANA), LIANA consensus, NicheNet v1; predicted
PDGFB (Platelet-derived growth factor subunit B): listed by CellPhoneDB (via LIANA), LIANA consensus